HCRTR1-MRAP2 complex
Homo sapiens, CORUM

The Melanocortin Receptor Accessory Protein 2 (MRAP2) regulates the activity of several GPCRs involved in the control of food intake and energy expenditure. The orexin receptor 1 (OX1R) is predominately expressed in the brain where it regulates food intake. MRAP2 modulates the activity of OX1R, MRAP2 is an endogenous inhibitor of orexin signaling (PMID: 28939058).

Synonyms: OX1R-MRAP2 complex
Functions: G protein-coupled receptor signaling pathway; energy homeostasis; negative regulation of eating behavior
Cell line: CHO cells
Purification: coimmunoprecipitation; bimolecular luminiscence complementation
Reference: PMID 28939058

Subunits (2):
- HCRTR1 (hypocretin receptor 1): Orexin/Hypocretin receptor type 1
- MRAP2 (melanocortin 2 receptor accessory protein 2): Melanocortin-2 receptor accessory protein 2
